One subsystem of Ankrah2021 - Genome scale metabolic model of Drosophila gut microbe Lactobacillus brevis (BioModels MODEL2002040005), a genome-scale metabolic model of Levilactobacillus brevis: 25 reactions and 9 genes.

1. Acetyl-CoA carboxylase, EC 6.4.1.2
   Acetyl-CoA + ATP + Bicarbonate → ADP + H+ + Malonyl-CoA + Phosphate  (cytoplasm)
   Genes: (LbDm2_0291 and LbDm2_0295) or (LbDm2_0295 and LbDm2_0293 and LbDm2_0292 and LbDm2_0289 and LbDm2_0289) or (LbDm2_0291 and LbDm2_0295) or (LbDm2_0295 and LbDm2_0293 and LbDm2_0292 and LbDm2_0289 and LbDm2_0289)

2. Malonyl CoAacyl carrier protein S malonyltransferase, EC 2.3.1.39
   Acyl-carrier Protein + Malonyl-CoA → CoA + Malonyl-[acyl-carrier protein]  (cytoplasm)
   Genes: LbDm2_0298

3. Butyryl acyl carrier proteinmalonyl acyl carrier proteinC acyltransferase decarboxylating, EC 2.3.1.41
   Butyryl-[acyl-carrier protein] + H+ + Malonyl-[acyl-carrier protein] → 3-Oxohexanoyl-[acyl-carrier protein] + Acyl-carrier Protein + CO2  (cytoplasm)
   Genes: LbDm2_0296

4. 3R 3 Hydroxyhexanoyl acyl carrier proteinNADP oxidoreductase, EC 1.1.1.100
   3-Oxohexanoyl-[acyl-carrier protein] + H+ + NADPH → (R)-3-Hydroxyhexanoyl-[acp] + NADP+  (cytoplasm)
   Genes: LbDm2_0297

5. Hexanoyl acyl carrier proteinmalonyl acyl carrier protein C acyltransferase, EC 2.3.1.41
   H+ + Hexanoyl-[acyl-carrier protein] + Malonyl-[acyl-carrier protein] → 3-Oxooctanoyl-[acyl-carrier protein] + Acyl-carrier Protein + CO2  (cytoplasm)
   Genes: LbDm2_0296

6. 3R 3 Hydroxyoctanoyl acyl carrier proteinNADP oxidoreductase, EC 1.1.1.100
   3-Oxooctanoyl-[acyl-carrier protein] + H+ + NADPH → (R)-3-Hydroxyoctanoyl-[acyl-carrier protein] + NADP+  (cytoplasm)
   Genes: LbDm2_0297

7. Octanoyl acyl carrier proteinmalonyl acyl carrier protein C acyltransferase decarboxylating, EC 2.3.1.41
   H+ + Malonyl-[acyl-carrier protein] + Octanoyl-[acyl-carrier protein] → 3-Oxodecanoyl-[acyl-carrier protein] + Acyl-carrier Protein + CO2  (cytoplasm)
   Genes: LbDm2_0296

8. 3R 3 Hydroxydecanoyl acyl carrier proteinNADP oxidoreductase, EC 1.1.1.100
   3-Oxodecanoyl-[acyl-carrier protein] + H+ + NADPH → (3R)-3-Hydroxydecanoyl-[acyl-carrier protein] + NADP+  (cytoplasm)
   Genes: LbDm2_0297

9. Decanoyl acyl carrier proteinmalonyl acyl carrier protein C acyltransferase, EC 2.3.1.41
   Decanoyl-[acyl-carrier protein] + H+ + Malonyl-[acyl-carrier protein] → 3-Oxododecanoyl-[acyl-carrier protein] + Acyl-carrier Protein + CO2  (cytoplasm)
   Genes: LbDm2_0296

10. 3R 3 Hydroxydodecanoyl acyl carrier proteinNADP oxidoreductase, EC 1.1.1.100
   3-Oxododecanoyl-[acyl-carrier protein] + H+ + NADPH → (R)-3-Hydroxydodecanoyl-[acyl-carrier protein] + NADP+  (cytoplasm)
   Genes: LbDm2_0297

11. Dodecanoyl acyl carrier proteinmalonyl acyl carrier protein C acyltransferase, EC 2.3.1.41
   Dodecanoyl-[acyl-carrier protein] + H+ + Malonyl-[acyl-carrier protein] → 3-Oxotetradecanoyl-[acyl-carrier protein] + Acyl-carrier Protein + CO2  (cytoplasm)
   Genes: LbDm2_0296

12. 3R 3 Hydroxytetradecanoyl acyl carrier proteinNADP oxidoreductase, EC 1.1.1.100
   3-Oxotetradecanoyl-[acyl-carrier protein] + H+ + NADPH → (3R)-3-Hydroxytetradecanoyl-[acyl-carrier protein] + NADP+  (cytoplasm)
   Genes: LbDm2_0297

13. Tetradecanoyl acyl carrier proteinmalonyl acyl carrier protein C acyltransferase, EC 2.3.1.41
   H+ + Malonyl-[acyl-carrier protein] + Tetradecanoyl-[acyl-carrier protein] → 3-Oxohexadecanoyl-[acp] + Acyl-carrier Protein + CO2  (cytoplasm)
   Genes: LbDm2_0296

14. 3R 3 Hydroxypalmitoyl acyl carrier proteinNADP oxidoreductase, EC 1.1.1.100
   3-Oxohexadecanoyl-[acp] + H+ + NADPH → (3R)-3-Hydroxypalmitoyl-[acyl-carrier protein] + NADP+  (cytoplasm)
   Genes: LbDm2_0297

15. Hexadecanoyl acyl carrier proteinmalonyl acyl carrier protein C acyltransferase, EC 2.3.1.41
   H+ + Hexadecanoyl-[acyl-carrier protein] + Malonyl-[acyl-carrier protein] → 3-Oxooctadecanoyl-[acp] + Acyl-carrier Protein + CO2  (cytoplasm)
   Genes: LbDm2_0296

16. 3R 3 Hydroxyoctadecanoyl acyl carrier proteinNADP oxidoreductase, EC 1.1.1.100
   3-Oxooctadecanoyl-[acp] + H+ + NADPH → (3R)-3-Hydroxyoctadecanoyl-[acyl-carrier protein + NADP+  (cytoplasm)
   Genes: LbDm2_0297

17. Butyryl acyl carrier proteinmalonyl CoA C acyltransferase, EC 1.3.1.10
   But-2-enoyl-[acyl-carrier protein] + H+ + NADH → Butyryl-[acyl-carrier protein] + NAD+  (cytoplasm)
   Genes: LbDm2_0290

18. Dodecanoyl acyl carrier protein malonyl CoA C acyltransferase, EC 1.3.1.10
   trans-Dodec-2-enoyl-[acyl-carrier protein] + H+ + NADH → Dodecanoyl-[acyl-carrier protein] + NAD+  (cytoplasm)
   Genes: LbDm2_0290

19. Decanoyl acyl carrier proteinmalonyl CoA C acyltransferase, EC 1.3.1.10
   trans-Dec-2-enoyl-[acyl-carrier protein] + H+ + NADH → Decanoyl-[acyl-carrier protein] + NAD+  (cytoplasm)
   Genes: LbDm2_0290

20. 3R 3 Hydroxybutanoyl acyl carrier proteinNADP oxidoreductase, EC 1.1.1.100
   Acetoacetyl-[acyl-carrier protein] + H+ + NADPH → (3R)-3-Hydroxybutanoyl-[acyl-carrier protein] + NADP+  (cytoplasm)
   Genes: LbDm2_0297

21. Hexadecanoyl acyl carrier proteinmalonyl CoA C acyltransferase, EC 1.3.1.10
   trans-Hexadec-2-enoyl-[acyl-carrier protein] + H+ + NADH → Hexadecanoyl-[acyl-carrier protein] + NAD+  (cytoplasm)
   Genes: LbDm2_0290

22. Hexanoyl acyl carrier proteinmalonyl CoA C acyltransferase, EC 1.3.1.10
   trans-Hex-2-enoyl-[acp] + H+ + NADH → Hexanoyl-[acyl-carrier protein] + NAD+  (cytoplasm)
   Genes: LbDm2_0290

23. Octadecanoyl acyl carrier proteinmalonyl CoA C acyltransferase, EC 1.3.1.10
   trans-Octadec-2-enoyl-[acyl-carrier-protein] + H+ + NADH → NAD+ + Octadecanoyl-[acyl-carrier protein]  (cytoplasm)
   Genes: LbDm2_0290

24. Octanoyl acyl carrier proteinmalonyl CoA C acyltransferase, EC 1.3.1.10
   trans-Oct-2-enoyl-[acp] + H+ + NADH → NAD+ + Octanoyl-[acyl-carrier protein]  (cytoplasm)
   Genes: LbDm2_0290

25. Tetradecanoyl acyl carrier proteinmalonyl CoA C acyltransferase, EC 1.3.1.10
   trans-Tetradec-2-enoyl-[acyl-carrier protein] + H+ + NADH → NAD+ + Tetradecanoyl-[acyl-carrier protein]  (cytoplasm)
   Genes: LbDm2_0290

Subsystem: Fatty Acid Biosynthesis Initiation